A biochemical reaction

## Equation
(Glutathione-S-yl)(1H-indol-3-yl)acetonitrile + H2O <=> (L-Cysteinylglycine-S-yl)(1H-indol-3-yl)acetonitrile + L-Glutamate

## Compounds
H2O (C00001, H2O)
L-Glutamate (C00025, C5H9NO4)
(Glutathione-S-yl)(1H-indol-3-yl)acetonitrile (C21664)
(L-Cysteinylglycine-S-yl)(1H-indol-3-yl)acetonitrile (C21665, C15H16N4O3S)

## Substrate-product pairs
(Glutathione-S-yl)(1H-indol-3-yl)acetonitrile / (L-Cysteinylglycine-S-yl)(1H-indol-3-yl)acetonitrile (RC00064)
L-Glutamate / (Glutathione-S-yl)(1H-indol-3-yl)acetonitrile (RC00090)

The reaction described above: (glutathione-S-yl)(1H-indol-3-yl)acetonitrile gamma-glutamylhydrolase
KEGG reaction R11794

## Enzymes
glucosinolate gamma-glutamyl hydrolase (EC 3.4.19.16)

## Orthologs
glucosinolate gamma-glutamyl hydrolase (GGP, K22314): Arabidopsis AT2G23960, AT2G23970, GGP1, AT4G30540, GGP3

## Cross-references
RHEA: 52771
